Reaction: 2 H(+) (MNXM1) + 12-oxo-leukotriene B4 (MNXM6635) + NADPH (MNXM738702) = 10,11-dihydro-12-oxo-LTB4 (MNXM33026) + NADP(+) (MNXM5)
Mass and charge balanced.

The same reaction in each source database:
- BiGG: Nicotinamide adenine dinucleotide phosphate + 10,11-dihydro-12-oxo-LTB4 = H+ + Nicotinamide adenine dinucleotide phosphate - reduced + 12-oxo-leukotriene B4

Names: RE3430

Source identifiers: BiGG RE3430C
MetaNetX MNXR103897
